Pathway: hydrogen sulfide biosynthesis
Organism: Cryptococcus deneoformans (strain JEC21 / ATCC MYA-565) (Cryptococcus neoformans var. neoformans serotype D)

Class: Sulfur metabolism

Sub-pathway: sulfite from sulfate
Step 1 of 3: Sulfate adenylyltransferase, gene MET3 (CNI03560), UniProt P0CN04, EC 2.7.7.4
  sulfate + ATP + H(+) = adenosine 5'-phosphosulfate + diphosphate [RHEA:18133]
  Regulation: Allosterically inhibited by 3'-phosphoadenosine 5'-phosphosulfate (PAPS).
  Location: Cytoplasm
  Evidence for the pathway: by sequence model
